Candidate Homo sapiens genes, from OCR of the figure and alias matching: A2M, PLK1, FOXM1, KIF20A, CCNB1, CDK1

Paper: PMC9532536
Pathway figure: Cucurbitacin B-induced G2/M cell cycle arrest of conjunctival melanoma cells mediated by GRP78–FOXM1–KIF20A pathway
